Slc7a7 (MGI:MGI:1337120)
GO-CAM causal activity model. Organism: Mus musculus.

Annotated activities:
- Slc7a7 has basic amino acid transmembrane transporter activity [PMID 17376816]
- Slc7a7 acts causally upstream of or within L-arginine transmembrane transport [PMID 17376816]